Organism: Homo sapiens
Source: CollecTRI2
Regulator class: other regulator or complex
Content: signed links from curated resources and from text mining of abstracts (ExTRI2); counts in brackets are statements of an increase or a decrease

Activated targets (4):
- MYH1 (myosin heavy chain 1): SIGNOR (2 up, 0 down); PMID 26042050
- MYOD1 (myogenic differentiation 1): SIGNOR (2 up, 0 down); PMID 26042050
- MYOG (myogenin): SIGNOR (2 up, 0 down); PMID 26042050
- MYH2 (myosin heavy chain 2): SIGNOR (2 up, 0 down); PMID 26042050

Regulator: ANGPT1 (angiopoietin 1)
